Automatic matches of the figure's words to Homo sapiens gene names (unchecked): ZFP69B, ARHGEF18, TNFRSF10A, NRIP1, SH3KBP1, CD79B, RPS8, ASRGL1, KRT19, ZBTB16, RPL12, LCK, MAP4K1, PBX1, CCNA1, CD3G, ESR1, SFRP1, IL2RB, ACACA, CD247, PGR, CD3D, EEF2K, SFRP4, GZMK, APEX1, CD6, KCNG1, FBP1, PRF1, KLRB1, TRAF3IP3, KLF15, IGFBP5, ERG, CFI, FCGR3B, KLRD1, C1QL1, GNG11, GNLY, TCF21, CCR1, ETV7, DUSP6, GZMH, LGALS2, ITPKA, GIPC2, VWF, SOX18, CCL23, CDH5, PTPRN2, PKIG, HIF3A, ID1, PCDH10, CCL14, GPM6A, SYBU, TSPAN12, EDN1, HERC6, STX1A, THSD1, CALCRL, NCAM2, CCDC68, PGBD5, ID3, ZMAT4, LIFR, PDE10A, TSPAN7, RAMP3, CYSLTR1, ARHGEF3, RAMP1, RAMP2

Caption: Connectivity analysis of gene products differentially expressed by tissue type and menstrual phase. Genes products identified as differentially expressed by two-way ANOVA considering both tissue type (myometrium vs leiomyoma) and menstrual phase (proliferative vs luteal) were evaluated for functional connectivity in GeneMania. Light blue bar, connectivity via recognized signaling pathway; dark blue bar, evidence of physical colocalization; orange bar, known physical interactions. Font size for each gene product identified is proportional to connectivity. Presence of a gray circle in the background indicates overexpression or underexpression when specimens of leiomyomas were compared with healthy myometrium. The five most connected hubs are indicated by gene symbols in red type. Members of the sFRP family of Wnt inhibitors are indicated by gene symbols in orange type. Gene products inferred to be important for function of observed networks are denoted by their gene symbol alone. No evidence of differential expression was observed for this latter category of genes.
Paper: A Role for Progesterone-Regulated sFRP4 Expression in Uterine Leiomyomas. Meaghan A. Delaney, et al. J Clin Endocrinol Metab. 2017 Sep 1;102(9):3316-3326. PMC5587057, F2
Pathway figure: Connectivity analysis of gene products differentially expressed by tissue type and menstrual phase
